Viridiplantae: enzymatic reactions outside pathways, EC 2.4 (part 3 of 3)

Source: PlantCyc

Reactions (part 3 of 3):
- cellulose + GDP-α-D-glucose => GDP + cellulose (EC 2.4.1.29; CELLULOSE-SYNTHASE-GDP-FORMING-RXN)
   enzyme: cellulose synthase [Arabidopsis thaliana], encoded by AT4G39350
- UDP-α-D-glucose + a 2'-hydroxy-β-oxodihydrochalcone => a 3'-(β-D-glucopyranosyl)-2'-hydroxy-β-oxodihydrochalcone + UDP + H+ (EC 2.4.1.360; RXN-18732)
   enzyme: 2-hydroxyflavanone 3-C-glucosyltransferase [Citrus japonica], encoded by CGT; evidence: PMID 28370711, 23246521. Note: Citrus plants contain a large amount of C-glycosylflavonoids in their fruits and leaves, including both mono- and di-C-glucosides [PMID 11397442, 17960080]. These compounds are formed from flavonoids by the action of C-glycosyltransferases (CGTs). A search of the EST database of citrus plants using a buckwheat CGT gene as a query identified several candidates that were highly similar to each other. Using primers designed based on these sequences, a GCT gene was amplified from a Citrus japonica (Kumquat) cDNA library. The deduced amino acid sequence of the kumquat CGT gene is more than 98% identical to CGTs from othe citrus trees, and 48% and 44% identical to the enzymes from rice and buckwheat, respectively. The gene was cloned with a His6 tag and expressed in Escherichia coli, and the recombinant protein was purified. When assayed with the flavanone 2-hydroxynaringenin, C-glucosylation activity was observed. The enzyme does not act directly on 2-hydroxynaringenin, but on its open-circular form 1-(4-hydroxyphenyl)-3-(2,4,6-trihydroxyphenyl)propane-1,3-dione, which exists in equilibrium with 2-hydroxynaringenin. In acidic conditions the product of this glycosylation undergoes dehydration to form vitexin and isovitexin This conversion is probably the result of the activity of another enzyme. The second C-glucosylation appears to also require the open circular form, as the enzyme does not act on vitexin and isovitexin. The product of this second glucosylation also undergoes dehydration under acidic conditions, forming vicenin-2. The results indicate that the citrus CGT is able to catalyze both the first C-glucosylation and the successive second C-glucosylation of flavonoids. In addition to its activity against the open circular forms of 2-hydroxyflavanones such as 2-hydroxynaringenin and 2,5,7-trihydroxyflavanone, the enzyme was also active against flavonoids having 2',4',6'-trihydroxyacetophenone-like structures such as phloretin, 2,4,6-trihydroxybenzophenone, 2',4',6'-trihydroxyacetophenone, 2,4,6-trihydroxybenzaldehyde, and maclurin, although with 2',4',6'-trihydroxyacetophenone, 2,4,6-trihydroxybenzaldehyde, and maclurin the enzyme formed only mono-C-glucosides. UDP-xylose could be used as an alternative sugar donor. The enzyme did not act on compounds without the 2',4',6'-trihydroxyacetophenone structure, such as (2S)-naringenin, apigenin, quercetin, isoliquiritigenin, n-propyl gallate, and 2,4'-dihydroxyacetophenone. Expression of the enzyme in Escherichia coli resulted in conversion of both 2-hydroxynaringenin and phloretin to their respective di-C-glucosides. Expression of the gene was detected in all of the plant organs included in the analyses, but particularly in the leaves and the flowers.
   enzyme: 2-hydroxyflavanone 3-C-glucosyltransferase [Fagopyrum esculentum], encoded by UGT708C1. Note: The enzymatic activity to C-glucosylate 2-hydroxyflavanones in 6C and 8C position of the A-ring was detected in crude enzyme extracts of Fagopyrum esculentum. The protein was partially purified and biochemically characterized. The C-glycosyl glucosyltransferase was shown to catalyze the formation of 6C-glucosyl-2-hydroxynaringenin and 8C-glucosyl-2-hydroxynaringenin from the respective 2-hydroxylated naringenin precursors. It also carried out the 6C- and 8C-glucosylation of 2,5,7-trihydroxyflavanone (open tautomeric form) to generate 6C-glucosyl-2,5,7-trihydroxyflavanone and 8C-glucosyl-2,5,7-trihydroxyflavanone, respectively.
   enzyme: 2-hydroxyflavanone 3-C-glucosyltransferase [Oryza sativa], encoded by CGT; evidence: PMID 19411659. Note: A protein fraction from rice tissues with C-glycosyltransferase activity was chromatographically purified, and sequenced. The protein sequence was blasted against the rice genome and the corresponding gene isolated and cloned. The gene named OsCGT belongs to the O-glycosyltransferase family, but specifically C-glycosylates and has negligible O-glycosyltransferase activity.
- cyanidin-3-O-β-D-glucoside + UDP-β-L-rhamnose => cyanidin-3-O-rutinoside + UDP (EC 2.4.1; RXN-15355)
   enzyme: cyanidin 3-O-glucoside 6"-O-rhamnosyltransferase [Silene dioica], gene not recorded; activated by Mn2+, Co2+, Mg2+; inhibited by p-chloromercuribenzoate, N-ethylmaleimide. Note: The enzyme catalyzing the transfer of the rhamnose moiety from UDP-L-rhamnose to the 3-O-glucose of anthocyanidin 3-O-glucoside, i.e. anthocyanidin 3-O-glucoside-6"-O-rhamnosyltransferase was partially purified from petals of Silene dioica. The enzyme preferred the anthocyanidin 3-monoglucoside over the anthocyanidin 3,5-diglucoside. It was proposed that the gene N in Silene dioica controls the production of the enzyme because mutant plants lacking the N gene did not express any rhamnosyltransferase activity.
- GDP-β-L-fucose + Man3(GlcNAc)4-[protein] => a β-D-GlcNAc-(1→2)-α-D-Man-(1→3)-[β-D-GlcNAc-(1→2)-α-D-Man-(1→6)]-[β-D-Xyl-(1→2)]-β-D-Man-(1→4)-β-D-GlcNAc-(1→4)-[α-L-Fuc-(1→3)]-β-D-GlcNAc}-N-Asn-[protein] + H+ + GDP (EC 2.4.1.214; 2.4.1.214-RXN)
   enzyme: glycoprotein 3-α-L-fucosyltransferase [Arabidopsis thaliana], encoded by FUT12 (AT1G49710); evidence: PMID 11420147, 11696361, 15013764. Note: In plants, as well as in some invertebrates, a fucosyltransferase activity that does not occur in mammals catalyzes the transfer of a fucosyl residue in α1-3 linkage to the innermost asparagine-linked GlcNAc of N-glycans [PMID 1868856, 8748155, 10567717]. An analysis of the Arabidopsis thaliana genome has identified three genes as candidates for encoding α1→3/4-fucosyltransferases. The products of two of these genes (FUT11 and FUT12) were predicted to be core α1→3 fucosyltransferases involved in N-glycosylation, while the third (FUT13) was predicted to act as an α1→4 fucosyltransferase [PMID 11696361, 11420147]. The FUT12 gene, like the FUT11 gene, contains seven exons. In one study published in 2001 three clones were isolated from a cDNA library, and in all cases the 3'-end of exon 2 was shifted by four nucleotides, resulting in a frameshift and a premature stop codon. A full-length cDNA of the FUT12 gene, corrected for the tetranucleotide insertion, was obtained by RT-PCR and expressed in Komagataella pastoris (previously known as Pichia pastoris) and in Escherichia coli but failed to show any activity. However, in a different study published at the same time the gene was cloned independently and expressed in CHO cells, and in this case the recombinant protein had the expected glycoprotein 3-α-L-fucosyltransferase activity. The N-glycans from knockout plants with insertions in either FUT11 or FUT12 were not significantly diffrent from wild-type, indicating that both enzymes are active in vivo. A double knockout plant with insertions in both genes completely lacked core α1,3-fucose residues in its N-glycans.
   enzyme: α1,3-fucosyltransferase [Arabidopsis thaliana], encoded by FUT11 (AT3G19280); evidence: PMID 15686448, 12770780. Note: The Arabidopsis thaliana FUT11 gene encodes a protein with α1,3-fucosyltransferase activity [PMID 12770780, 15686448]. The gene was heterologously expressed in Pichia pastoris. The purification of the protein by affinity chromatography failed using Ni2+-chelate affinity matrix but was successful when Affi-Gel Blue matrix was used. Use of this method required Triton-X100 for high-salt elution of the overexpressed protein.
- UDP-α-D-galactose + an N-acetyl-β-D-glucosaminyl-R => a type 1 histo-blood group antigen precursor disaccharide + UDP + H+ (EC 2.4.1.86; RXN-18259)
   enzyme: N-acetyl-β-D-glucosaminide β-(1,3)-galactosyltransferase [Arabidopsis thaliana], encoded by GALT1 (AT1G26810); located in Golgi lumen; evidence: PMID 12070072, 17630273. Note: The only known outer-chain elongation of complex N-glycans in plants is the formation of a Lewis a epitope, which is synthesized by the activity of two enzymes - EC 2.4.1.86, N-acetyl-β-D-glucosaminide β-(1,3)-galactosyltransferase, and EC 2.4.1.65, 3-galactosyl-N-acetylglucosaminide 4-α-L-fucosyltransferase. This structure was originally thought to be missing from Arabidopsis thaliana, but was eventually detected. A more thorough analysis has shown that the structure is particularly abundant in stems, and is missing from leaves. A search for the Arabidopsis thaliana gene encoding the responsible galactosyltransferase was conducted using amino acid sequences from murine and human β1,3-galactosyltransferases, and retrieved six candidate genes. The transcript levels of the six genes was monitored in different tissues, and one gene in particular displayed higher transcript levels in stems than in leaves. Overexpression of the gene, now known as GALT1, in Arabidopsis thaliana under the control of the cauliflower mosaic virus 35S promoter, resulted in production of the Lewis a structures in leaves. On the other hand, overexpression of the other five genes did not affect Lewis a structures abundance, suggesting that only GALT1 encodes an EC 2.4.1.86, N-acetyl-β-D-glucosaminide β-(1,3)-galactosyltransferase involved in N-glycan modification. The GALT1 gene encodes a type II membrane protein with a single transmembrane domain and a short cytoplasmic tail, as typical for Golgi-located glycosyltransferases. The gene contains seven exons and a number of highly conserved residues in common with mammalian B3GALTs. A soluble secreted form of the protein with a polyhistidine tag was produced in insect Sf21 cells, and the recombinant protein was purified. The purified protein was incubated with a glycopeptide acceptor substrate and shown to catalyze the expected activity. When 3-galactosyl-N-acetylglucosaminide 4-α-L-fucosyltransferase FUT13 was added to the reaction, Lewis a epitopes were formed. Blocking the enzyme using RNA interference resulted in stems that dd not contain any Lewis a epitopes. A fusion protein of the 60 N-terminal amino acids of GALT1 and GFP displayed significant colocalization with a Golgi marker, indicating that the N-terminal part, consisting of its cytoplasmic tail, the single transmembrane domain, and a putative stem region, is sufficient for the subcellular localization in the Golgi apparatus.
- UDP-α-D-xylose + Man3(GlcNAc)3-[protein] => a β-D-GlcNAc-(1→2)-α-D-Man-(1→3)-[α-D-Man-(1→6)]-[β-D-Xyl-(1→2)]-β-D-Man-(1→4)-β-D-GlcNAc-(1→4)-β-D-GlcNAc-N-Asn-[protein] + UDP + H+ (EC 2.4.2.38; RXN-19007)
   enzyme: glycoprotein 2-β-D-xylosyltransferase [Arabidopsis thaliana], encoded by XylT (AT5G55500); inhibited by UDP-α-D-glucose, UDP (competitive); evidence: PMID 12175019, 15686448, 12770780, 10781814. Note: The Arabidopsis thaliana XylT gene encodes a protein (XylT) which was demonstrated by heterologous expression in insect cells to have β1,2-xylosyltransferase activity [PMID 10781814, 15686448]. Arabidopsis XylT catalyzes the transfer of xylose from UDP-xylose to the N-linked oligosaccharides of glycoproteins [PMID 12770780, 15686448]. XylT is a type II membrane glycoprotein with a single transmembrane domain comprising amino acids 11-30. The N-terminal 31 residues delineating a short cytoplasmic tail and the hydrophobic transmembrane anchor (also known as the CT region) are sufficient to efficiently retain a reporter protein in the Golgi apparatus where XylT is located. XylT possesses several glycosylation sites which have been shown not to be required for enzymatic activity but appear to be involved in stability of the protein. The enzyme does not appear to require metal ions for activity although Mn2+ (1 mM), Mg2+, Co2+ (low concentrations) and Ca2+ were shown to have sligh stimulatory effects on enzyme activity, whilst Ni2+, Zn2+ and Co2+ (high concentrations). The activity of XylT was decreased for substrated which had been fucosylated by prior action of the Arabidopsis fucosyltransferase FucT.
- UDP-α-D-glucose + sitosterol => UDP + β-sitosterol 3-O-β-D-glucoside + H+ (EC 2.4.1.173; RXN-12128)
   enzyme: β-sitosterol glucosyltransferase [Arabidopsis thaliana], encoded by UGT80A2 (AT3G07020); located in plasma membrane (sensu Viridiplantae); evidence: PMID 17324374, 19641030, 9349281. Note: UGT80A2 can be classified as a UDP-glucose:sterol-glucosyltransferase based on direct in vitro assays [PMID 9349281, 17324374] as well as evidence that ugt80a2 mutant plants have reduced steryl glycoside and acyl steryl glycoside levels. Steryl glycosides are commonly found in plant membranes but their biological functions remain poorly understood [PMID 19641030]. UGT80A2 accepts a broad range of sterol substrates and showed the highest activity with transandrosterone. But, it also acts with 3-β-hydroxyandrost-5-en-17-one, pregnenolone, sitosterol, stigmasterol, deactyl 16-DPA,, 3-β-16,17-α-epoxypregnenolene, brassicasterol, and ergosterol. Unlike the related SGTL1 from Withania somnifera, UGT80A2 also acts on cholesterol and 5-α-cholestan-3β-ol. In addition, UGT80A2 did not accept any sugar donors other than UDP-D-glucose. ugt80a2 mutants have reduced seed size indicating that steryl glucosides are required for optimal growth and development, but their growth is not severely compromised. There is a related 3β-hydroxy sterol glucosyltransferase in Arabidopsis (UGT80B1 (AT1G43620)) that may compensate for the loss of UGT80A2. Experiments show that ugt80a2/b1 double mutants have normal levels of celluose suggesting that steryl glycosides are not required to prime cellulose synthesis. In addition, these double mutants are not more sensitive to cold stress than wild type plants as measured by ion leakage and survival at 4° C. This suggests that reduced steryl glycoside and acyl steryl glycoside levels do not impact Arabidopsis cold acclimation.
   enzyme: β-sitosterol glucosyltransferase [Withania somnifera], encoded by SGTL1; evidence: PMID 17324374, 17293176. Note: SGTL1 can be classified as a UDP-glucose:sterol-glucosyltransferase based on direct in vitro assays. Previous experiments had detected this enzymatic activity in Withania somnifera leaf extracts before the gene was cloned. SGTL1 accepts a broad range of sterol substrates and showed the highest activity with 3-β-hydroxyandrost-5-en-17-one. But, it also acts with pregnenolone, sitosterol, stigmasterol, deactyl 16-DPA, transandrosterone, 3-β-16,17-α-epoxypregnenolene, brassicasterol, and ergosterol. But, unlike the related SGT from Arabidopsis, SGTL1 does not act on cholesterol or 5-α-cholestan-3β-ol. This indicates that the enzyme has a preference for sterols without a side chain and it also appears to have a higher affinity forr compounds that have a methyl group over an ethyl group at C24. SGTL1 did not accept any sugar donors other than UDP-D-glucose. SGTL1 has two putative transmembrane domains, suggesting that it should be membrane-bound, however it might be only loosely associated with membranes as 70% of the activity was detected in the soluble fraction when the enzyme was partially purified from E. coli. Expression analyses indicate that SGTL1 transcript levels rise in response to salicylate. This may indicate a role for SGTL1 in promoting plant defense. Withania somnifera plants produce a number of specialized secondary metabolites, including steroidal withanolides and glycowithanolides that could potentially be be synthesized with the help of SGTL1. In addition to protecting plants, some of these compunds have proved beneficial for human health [PMID 16818501, 11408168].
- a long-linear α-D-glucan + phosphate => a long-linear α-D-glucan + α-D-glucopyranose 1-phosphate (EC 2.4.1.1; RXN-1826)
   enzyme: phosphorylase [Arabidopsis thaliana], encoded by AT3G46970. Note: PHS2 (α-glucan phosphorylase 2) is a cytosolic enzyme involved in sucrose biosynthesis in the cytosol. It appears to be indirectly involved in starch degradation. In this process the maltose released from starch degradation in the chloroplast exported via MEX1 is used by DPE2 to attach glucosyl units to the poorly defined class of compounds referred to as Soluble HeteroGlycans (SHG). PHS2 can then liberate this deposited glucose in the form of α-D-glucopyranose 1-phosphate [PMID 16980562, 23393426, 16640603]. This model is supported by the observation that phs2 mutant plants have elevated levels of maltose at night as well as by in vitro and in vivo evidence that PHS2 acts on SHG [PMID 16980562, 16640603].
   enzyme: 1,4-a-D-glucan:phosphate a-D-glucosyltransferase [Zea mays], gene not recorded (protein starch phosphorylase)
- a lactotetraosylceramide + GDP-β-L-fucose => a III2-α-fucosyllactotetraosylceramide + GDP + H+ (EC 2.4.1.69; GALACTOSIDE-2-L-FUCOSYLTRANSFERASE-RXN)
   enzyme: galactoside 2-α-L-fucosyltransferase [Arabidopsis thaliana], encoded by AT2G15390, AT1G14080; evidence: PMID 24127514
- UDP-α-D-xylose + Man5(GlcNAc)3-[protein] => a β-D-GlcNAc-(1→2)-α-D-Man-(1→3)-[α-D-Man-(1→3)-[α-D-Man-(1→6)]-α-D-Man-(1→6)]-[β-D-Xyl-(1→2)]-β-D-Man-(1→4)-β-D-GlcNAc-(1→4)-α-D-GlcNAc-N-Asn-[protein] + H+ + UDP (EC 2.4.2.38; RXN-19005)
   enzyme: glycoprotein 2-β-D-xylosyltransferase [Arabidopsis thaliana], encoded by XylT (AT5G55500); inhibited by UDP (competitive), UDP-α-D-glucose; evidence: PMID 12175019, 15686448, 12770780, 10781814. Note: The Arabidopsis thaliana XylT gene encodes a protein (XylT) which was demonstrated by heterologous expression in insect cells to have β1,2-xylosyltransferase activity [PMID 10781814, 15686448]. Arabidopsis XylT catalyzes the transfer of xylose from UDP-xylose to the N-linked oligosaccharides of glycoproteins [PMID 12770780, 15686448]. XylT is a type II membrane glycoprotein with a single transmembrane domain comprising amino acids 11-30. The N-terminal 31 residues delineating a short cytoplasmic tail and the hydrophobic transmembrane anchor (also known as the CT region) are sufficient to efficiently retain a reporter protein in the Golgi apparatus where XylT is located. XylT possesses several glycosylation sites which have been shown not to be required for enzymatic activity but appear to be involved in stability of the protein. The enzyme does not appear to require metal ions for activity although Mn2+ (1 mM), Mg2+, Co2+ (low concentrations) and Ca2+ were shown to have sligh stimulatory effects on enzyme activity, whilst Ni2+, Zn2+ and Co2+ (high concentrations). The activity of XylT was decreased for substrated which had been fucosylated by prior action of the Arabidopsis fucosyltransferase FucT.
- an α-limit dextrin <=> a α-limit dextrin with short branches (EC 2.4.1.25; RXN-9023)
   enzyme: 4-alpha-glucanotransferase [Arabidopsis thaliana], encoded by AT2G40840; evidence: PMID 14996213, 16640603, 17028209. Note: DPE2 (disproportionating enzyme 2) is a cytosolic enzyme involved in metabolizing maltose exported from the chloroplast during starch degradation. dpe2 mutant plants have higher levels of starch at the end of the night than wild type plants and they also have elevated levels of maltose and decreased levels of sucrose overall which is consistent with the proposed role for DPE2 in sucrose biosynthesis. As an α-glucanotransferase, DPE2 transfers a donor glycosyl unit to an acceptor, releasing glucose in the process. Early examinations of this enzyme showed that it could use the non-physiologically relevant glycogen as an acceptor. Further in vitro experiments show that it can use glucose, glycogen, and maltose as a glycosyl donor and can act on a wide variety of substrates including monosaccharides (such as glucose, D-mannose and D-xylose) and maltodextrins such as maltotriose. However, several lines of evidence now suggest that the poorly defined class of compounds referred to as Soluble HeteroGlycans (SHG) likely serve as the physiologically relevant acceptor of DPE2-donated glucosyl units in the cytosol. And, there is also evidence that DPE2 uses the maltose anomeric form of maltose produced from starch degradation in the chloroplast as its preferred substrate.
- UDP-α-D-galactose + a β-D-GlcNAc-(1→2)-α-D-Man-(1→3)-[β-D-GlcNAc-(1→2)-α-D-Man-(1→6)]-[β-D-Xyl-(1→2)]-β-D-Man-(1→4)-β-D-GlcNAc-(1→4)-[α-L-Fuc-(1→3)]-β-D-GlcNAc}-N-Asn-[protein] => a β-D-Gal-(1→3)-β-D-GlcNAc-(1→2)-α-D-Man-(1→3)-[β-D-Gal-(1→3)-β-D-GlcNAc-(1→2)-α-D-Man-(1→6)]-[β-D-Xyl-(1→2)]-β-D-Man-(1→4)-β-D-GlcNAc-(1→4)-[α-L-Fuc-(1→3)]-β-D-GlcNAc-N-Asn-[protein] + UDP + H+ (EC 2.4.1.86; RXN-19010)
   enzyme: N-acetyl-β-D-glucosaminide β-(1,3)-galactosyltransferase [Arabidopsis thaliana], encoded by GALT1 (AT1G26810); located in Golgi lumen; evidence: PMID 12070072, 17630273. Note: The only known outer-chain elongation of complex N-glycans in plants is the formation of a Lewis a epitope, which is synthesized by the activity of two enzymes - EC 2.4.1.86, N-acetyl-β-D-glucosaminide β-(1,3)-galactosyltransferase, and EC 2.4.1.65, 3-galactosyl-N-acetylglucosaminide 4-α-L-fucosyltransferase. This structure was originally thought to be missing from Arabidopsis thaliana, but was eventually detected. A more thorough analysis has shown that the structure is particularly abundant in stems, and is missing from leaves. A search for the Arabidopsis thaliana gene encoding the responsible galactosyltransferase was conducted using amino acid sequences from murine and human β1,3-galactosyltransferases, and retrieved six candidate genes. The transcript levels of the six genes was monitored in different tissues, and one gene in particular displayed higher transcript levels in stems than in leaves. Overexpression of the gene, now known as GALT1, in Arabidopsis thaliana under the control of the cauliflower mosaic virus 35S promoter, resulted in production of the Lewis a structures in leaves. On the other hand, overexpression of the other five genes did not affect Lewis a structures abundance, suggesting that only GALT1 encodes an EC 2.4.1.86, N-acetyl-β-D-glucosaminide β-(1,3)-galactosyltransferase involved in N-glycan modification. The GALT1 gene encodes a type II membrane protein with a single transmembrane domain and a short cytoplasmic tail, as typical for Golgi-located glycosyltransferases. The gene contains seven exons and a number of highly conserved residues in common with mammalian B3GALTs. A soluble secreted form of the protein with a polyhistidine tag was produced in insect Sf21 cells, and the recombinant protein was purified. The purified protein was incubated with a glycopeptide acceptor substrate and shown to catalyze the expected activity. When 3-galactosyl-N-acetylglucosaminide 4-α-L-fucosyltransferase FUT13 was added to the reaction, Lewis a epitopes were formed. Blocking the enzyme using RNA interference resulted in stems that dd not contain any Lewis a epitopes. A fusion protein of the 60 N-terminal amino acids of GALT1 and GFP displayed significant colocalization with a Golgi marker, indicating that the N-terminal part, consisting of its cytoplasmic tail, the single transmembrane domain, and a putative stem region, is sufficient for the subcellular localization in the Golgi apparatus.
